Glycan: (Gal)5 (GlcNAc)7 (LFuc)1 (Man)3
KEGG glycan G03676

Properties:
* Mass: 2883.7
* Composition: (Gal)5 (GlcNAc)7 (LFuc)1 (Man)3

Cross-references:
* CCSD
* GlyTouCan: G02122FK
* JCGGDB: JCGG-STR010352
